ModelSEED biochemistry: EC 1.8.2

15 reactions.

H2O + Sulfite + 2 Cytochrome c3+ <=> Sulfate + H+ + 2 Cytochrome c2+
  Sulfite:ferricytochrome-c oxidoreductase, rxn00378; EC 1.8.2.1; KEGG R00528
H2O + Sulfite + 2 Cytochromes-C-Oxidized <=> Sulfate + 3 H+ + 2 Cytochromes-C-Reduced
  sulfite oxidase, rxn27263; EC 1.8.2.1; MetaCyc SULFITE-DEHYDROGENASE-RXN; also called sulfite cytochrome c reductase; sulfite dehydrogenase; sulfite-cytochrome c oxidoreductase; sulfite:ferricytochrome-c oxidoreductase
H2O + Sulfite + 2 Cytochromes-C-Oxidized <=> Sulfate + 3 H+ + 2 Cytochromes-C-Reduced
  sulfite oxidase, rxn27264; EC 1.8.2.1; MetaCyc SULFITE-DEHYDROGENASE-RXN; also called sulfite cytochrome c reductase; sulfite dehydrogenase; sulfite-cytochrome c oxidoreductase; sulfite:ferricytochrome-c oxidoreductase; obsolete duplicate of rxn27263
H2O [inside] + Sulfite [inside] + 2 Cytochrome c3+ [outside] <=> Sulfate [inside] + H+ [inside] + 2 Cytochrome c2+ [outside]
  Sulfite dehydrogenase, rxn39092; EC 1.8.2.1; BiGG SO3De
2 Cytochrome c3+ + 2 H2S2O3 <=> 2 Cytochrome c2+ + Tetrathionate
  thiosulfate:ferricytochrome-c oxidoreductase, rxn00023; EC 1.8.2.2; KEGG R00029
3 NADPH + 4 H+ + methanesulfonate => 3 H2O + 3 NADP + MTTL
  Metanesulfonate reductase (NADPH2), rxn12780; EC 1.8.2.2
2 H2S2O3 + 2 Cytochromes-C-Oxidized <=> 2 H+ + Tetrathionate + 2 Cytochromes-C-Reduced
  tetrathionate synthase, rxn27320; EC 1.8.2.2; MetaCyc THIOSULFATE-DEHYDROGENASE-RXN; also called thiosulfate dehydrogenase; thiosulfate oxidase; thiosulfate-acceptor oxidoreductase; thiosulfate-oxidizing enzyme
2 H2S2O3 + 2 Cytochromes-C-Oxidized <=> 2 H+ + Tetrathionate + 2 Cytochromes-C-Reduced
  tetrathionate synthase, rxn27321; EC 1.8.2.2; MetaCyc THIOSULFATE-DEHYDROGENASE-RXN; also called thiosulfate dehydrogenase; thiosulfate oxidase; thiosulfate-acceptor oxidoreductase; thiosulfate-oxidizing enzyme; obsolete duplicate of rxn27320
H+ + 2 Cytochrome c3+ + H2S <=> S + 2 Cytochrome c2+
  hydrogen-sulfide:flavocytochrome c oxidoreductase, rxn16341; EC 1.8.2.3; KEGG R09499
H2S + 2 Cytochromes-C-Oxidized <=> H+ + S + 2 Cytochromes-C-Reduced
  sulfide-cytochrome-c reductase (flavocytochrome c), rxn24656; EC 1.8.2.3; MetaCyc RXN-8156; also called hydrogen-sulfide:flavocytochrome c oxidoreductase
H2S + 2 Cytochromes-C-Oxidized <=> H+ + S + 2 Cytochromes-C-Reduced
  sulfide-cytochrome-c reductase (flavocytochrome c), rxn24657; EC 1.8.2.3; MetaCyc RXN-8156; also called hydrogen-sulfide:flavocytochrome c oxidoreductase; obsolete duplicate of rxn24656
H2O + Methyl sulfide + 2 Ferricytochrome c2 <=> 2 H+ + DMSO + 2 Ferrocytochrome c2
  dimethyl sulfide:ferricytochrome-c2 oxidoreductase, rxn16342; EC 1.8.2.4; KEGG R09500; not balanced as written (CPDFORMERROR)
H2O + Methyl sulfide + 2 Oxidized-cytochromes-c2 <=> 2 H+ + DMSO + 2 Reduced-cytochromes-c2
  Ddh (gene name), rxn25825; EC 1.8.2.4; MetaCyc RXN-9763; also called dimethyl sulfide:cytochrome c2 reductase; dimethyl sulfide:ferricytochrome-c2 oxidoreductase
Sulfite + H2S + 2 Cytochromes-c3-Oxidized <=> H+ + H2S2O3 + 2 Cytochromes-c3-Reduced
  unnamed reaction, rxn43243; EC 1.8.2.5; MetaCyc RXN-8339
3 H2O + 6 Cytochromes-C-Oxidized + SoxY-S-S-Thiocysteine <=> 7 H+ + 6 Cytochromes-C-Reduced + SoxY-Thiocysteine-Sulfate
  unnamed reaction, rxn41674; EC 1.8.2.6; MetaCyc RXN-18798